Target: Translocator protein
Class: protein
Family: Mitochondrial-associated proteins
Genes: human TSPO; mouse Tspo; rat Tspo

Ligands:
emapunil (agonist, selective; pKi 9.7; rat; PMID 19217778)
emapunil (agonist, binding; pKi 7.5; human; PMID 21132812)
emapunil (agonist, binding; pKi 8.6; human; PMID 21132812)
BAY-069 (binding; pKi 7.1; rat)
PK 11195 (binding, selective; pKi 8.1; human; PMID 21741237)